NSF
Type: protein
Organism: Homo sapiens
Identifier: P46459
Protein name: Vesicle-fusing ATPase

Curated causal relations that act on it:
LRRK2 (Leucine-rich repeat serine/threonine-protein kinase 2) up-regulates the activity of NSF by phosphorylation at Thr645 (RKLLIIGtTSRKDVL).
  Evidence (PMID 26758690; Homo sapiens, HEK-293T cell): LRRK2 phosphorylates full-length NSF at threonine 645 in the ATP binding pocket of D2 domain. Functionally, NSF phosphorylated by LRRK2 displays enhanced ATPase activity and increased rate of SNARE complex disassembling.

PRKCE (Protein kinase C epsilon type) up-regulates the activity of NSF by phosphorylation at Thr461 (NRHIKAStKVEVDME), Ser460 (MNRHIKAsTKVEVDM).
  Evidence (PMID 20962217; Homo sapiens): PKCepsilon phosphorylation enhances the ATPase activity of NSF. These results indicate that PKCε phosphorylates NSF at both S460 and T461 in vitro .
  Evidence (PMID 20962217; Homo sapiens): PKCepsilon phosphorylation enhances the ATPase activity of NSF. These results indicate that PKCepsilon phosphorylates NSF at both S460 and T461 in vitro.

PTPN9 (Tyrosine-protein phosphatase non-receptor type 9) down-regulates NSF by dephosphorylation at Tyr83 (QEIEVSLyTFDKAKQ).
  Evidence (PMID 15322554; Homo sapiens): Our results suggest that the molecular mechanism by which ptp-meg2 promotes secretory vesicle fusion involves the local release of nsf from a tyrosine-phosphorylated, inactive state.

CDK16 (Cyclin-dependent kinase 16) down-regulates the activity of NSF by phosphorylation at Ser569 (FPFIKICsPDKMIGF).
  Evidence (PMID 16461345; Homo sapiens): Moreover, inhibition of Pctaire1 activity by transfecting its kinase-dead (KD) mutant into COS-7 cells enhances the self association of NSF. We demonstrate that the D2 domain of NSF, which is required for the oligomerization of NSF subunits, binds directly to and is phosphorylated by Pctaire1 on serine 569.